carbamothioic acid, S,S'-(2-(dimethylamino)-1,3-propanediyl) ester
Homo sapiens, Comparative Toxicogenomics Database, MeSH C032761

Effects on cell and tissue processes:
- carbamothioic acid, S,S'-(2-(dimethylamino)-1,3-propanediyl) ester results in increased cytolysis, in Erythrocytes (PMID 31004546)
